Organism: Clostridioides difficile (strain 630) (Peptoclostridium difficile)

Sub-pathway: AMP from IMP
Step 1 of 2: Adenylosuccinate synthetase, gene purA (CD630_36550), UniProt Q181Q7, EC 6.3.4.4
  IMP + L-aspartate + GTP = N(6)-(1,2-dicarboxyethyl)-AMP + GDP + phosphate + 2 H(+) [RHEA:15753]
  Cofactors: Mg(2+)
  Location: Cytoplasm
  Evidence for the pathway: by sequence model

Pathway: AMP biosynthesis via de novo pathway (purine metabolism) in Clostridioides difficile (strain 630) (Peptoclostridium difficile).
